Automatic matches of the figure's words to Mus musculus gene names (unchecked): Eaf2, Hif1a, Ezh2

Caption: Overview of the involvement of LINC00301 in NSCLC. Schematic representation of our proposed model of FOXC1 upregulates LINC00301 expression, the latter partially mediates oncogenic effects through its epigenetic silencing of EAF2 expression by directly binding with EZH2 to mediate HIF1α activation in the nucleus and by acting as ceRNA for miR-1276 to increase HIF1α expression in the cytoplasm in NSCLC
Paper: FOXC1-mediated LINC00301 facilitates tumor progression and triggers an immune-suppressing microenvironment in non-small cell lung cancer by regulating the HIF1α pathway. Cheng-Cao Sun, et al. Genome Med. 2020;12:77. PMC7466809, F11
Pathway figure: Involvement of LINC00301 in NSCLC
